nickel chloride
Mytilus galloprovincialis, Comparative Toxicogenomics Database, MeSH C022838

Nickel chloride affects the expression of mRNA:
- ACDOPBH, ALDH2, ATP5F1B, BTG1, CBX1, CCN2, CHIT1, DAD1, EIF3S10, EMILIN2, EPDR1, FABP7, GM2A, GNBP2, HAT1, HSDL2, HSP26, ITGAD, LGALS8, MATN4, MUC2, ND1, NPC2, PHB1, RPL22, RPL23A, RPL27A, RPL28, RPL37A, SERBP1, SNRPD1, SNRPD2, SNRPD3, TBCA (PMID 21496282)

Interactions in context:
- [nickel chloride co-treated with Chlorpyrifos] affects the expression of CASP7 mRNA (PMID 21496282)
- [nickel chloride co-treated with Chlorpyrifos] affects the expression of CCN1 mRNA (PMID 21496282)
- [nickel chloride co-treated with Chlorpyrifos] affects the expression of CHD5 mRNA (PMID 21496282)
- [nickel chloride co-treated with Chlorpyrifos] affects the expression of CHIT1 mRNA (PMID 21496282)
- [nickel chloride co-treated with Chlorpyrifos] affects the expression of CSDE1 mRNA (PMID 21496282)
- [nickel chloride co-treated with Chlorpyrifos] affects the expression of CUEDC1 mRNA (PMID 21496282)
- [nickel chloride co-treated with Chlorpyrifos] affects the expression of EMILIN2 mRNA (PMID 21496282)
- [nickel chloride co-treated with Chlorpyrifos] affects the expression of EXOSC2 mRNA (PMID 21496282)
- [nickel chloride co-treated with Chlorpyrifos] affects the expression of GM2A mRNA (PMID 21496282)
- [nickel chloride co-treated with Chlorpyrifos] affects the expression of GTF3C1 mRNA (PMID 21496282)
- [nickel chloride co-treated with Chlorpyrifos] affects the expression of ITGAD mRNA (PMID 21496282)
- [nickel chloride co-treated with Chlorpyrifos] affects the expression of MGL2 mRNA (PMID 21496282)
- [nickel chloride co-treated with Chlorpyrifos] affects the expression of MYC mRNA (PMID 21496282)
- [nickel chloride co-treated with Chlorpyrifos] affects the expression of PLA2G12A mRNA (PMID 21496282)
- [nickel chloride co-treated with Chlorpyrifos] affects the expression of RPL37 mRNA (PMID 21496282)
- [nickel chloride co-treated with Chlorpyrifos] affects the expression of RPL9 mRNA (PMID 21496282)
- [nickel chloride co-treated with Chlorpyrifos] affects the expression of RPN2 mRNA (PMID 21496282)
- [nickel chloride co-treated with Chlorpyrifos] affects the expression of RPS25 mRNA (PMID 21496282)
- [nickel chloride co-treated with Chlorpyrifos] affects the expression of SIAE mRNA (PMID 21496282)
